Pathway figure: TLRs play critical roles in gastrointestinal inflammatory disorders at the mucosa
Paper: Human Milk Components Modulate Toll-Like Receptor–Mediated Inflammation. YingYing He, et al. Adv Nutr. 2016 Jan;7(1):102-111. PMC4717889, F1
Automatic matches of the figure's words to Homo sapiens gene names (unchecked): CD14, TLR2, SIGIRR, TLR4, TLR1, TLR6, ST2, TIRAP, MYD88, TLR3, TRAF6, TLR9, TLR7, TBK1, IRF3, JUN, RORA, EGFR, CTNNB1

Caption: TLRs play critical roles in gastrointestinal inflammatory disorders at the mucosa. Major TLR signaling pathways (A). TLR signaling mediates major biological functions at the mucosal epithelium (B). PAMPs from pathogens bind TLRs and activate MYD88-dependent pathways, stimulate proinflammatory secretions, and recruit immune cells to the site of infection, where immune cells remove cellular debris and restrict new invasion. Through TLRs, bacteria control epithelial cell gene expression, and epithelial cell products shape the composition of the microbiota. TLRs recognize DAMPs, which are signal molecules released during cell injury and by cancer cells. DAMPs activate TLRs and the p53/TRIF–dependent notch signaling pathway, promoting the epithelial cell proliferation involved in regeneration after mucosal injury. TLR activation by PAMPs or DAMPs can activate COX-2, PGE2, EGFR, Wnt, and β-catenin signaling, promote epithelial cell proliferation, but the growth mediated by these pathways can also lead to tumorigenesis. CD, cluster of differentiation; COX-2, cyclooxygenase 2; DAMP, damage-associated molecular pattern; EGFR, epidermal growth factor receptor; IκB, inhibitor of NF-κB; IRAK, interleukin 1 receptor–associated kinase; IRF, interferon regulatory factor; MD2, lymphocyte antigen 96; MYD88, myeloid differentiation primary response 88; PAMP, pathogen-associated molecular pattern; SIGIRR, single immunoglobulin and toll–interleukin 1 receptor; ST2, iterleukin 1 receptor-like 1; TAK, TGF β activated kinase; TBK, TRAF family member-associated NF-κB activator binding kinase; TIRAP, toll-interleukin 1 receptor domain–containing adaptor protein; TLR, toll-like receptor; TRAF, tumor necrosis factor receptor–associated factor; TRAM, translocation-associated membrane protein; TRIF, TIR domain–containing adapter-inducing interferon β.
